bis(5'-adenosyl)-triphosphatase (EC 3.6.1.29): catalytic mechanism

The FHIT protein is a diadenosine P1, P3-triphosphate (ApppA) hydrolase that cleaves diadenosine P1, P3-triphosphate to yield AMP and ADP which is found in animals and fungi. In humans the FHIT gene is found at 3p14.2 and is thought to act as a tumour suppressor gene involved in many human cancers. It belongs to one branch of the Histidine triad (HIT) superfamily of nucleotide-binding proteins which have a conserved His-X-His-X-His-X-X (where X is a hydrophobic amino acid) motif. This was originally thought to be a zinc-ion binding site but is now believed to be the alpha-phosphate binding site [PMID:9323207]. The other branch of this superfamily consists of the HINT (histidine triad nucleotide-binding) proteins, the proposed ancestor of FHIT, galactose-1-phosphate uridylyltransferase, and other nucleotide binding proteins [PMID:9323207]. Dinocleoside polyphoshate hydrolases require millimolar Mn(II) Mg(II) or Ca(II) for optimum activity and are inhibited by Ni(II) Zn(II) and Cd(II).
Reference protein: Bis(5'-adenosyl)-triphosphatase, FHIT (P49789) of Homo sapiens (Human)
Reaction: P(1),P(3)-bis(5'-adenosyl) triphosphate(4-) (CHEBI:58529) + water (CHEBI:15377) => ADP(3-) (CHEBI:456216) + adenosine 5'-monophosphate(2-) (CHEBI:456215) + 2 hydron (CHEBI:15378)

Mechanism proposal 1 (rating 3 of 3): A catalytic mechanism for FHIT proteins (and possibly other members of the HIT superfamily) has been proposed [PMID:9164465]. His96 is activated as a nucleophile by His94 so that the ND1 atom can attack the alpha phosphate group of the substrate as it enters the binding pocket. This causes the inversion of the alpha phosphate position to form a trigonal bipyramidal pentacovalent transition state from which the products are formed either by hydrolysis or transfer of the phosphoramidate bond.
Step 1. His96 attacks the alpha phosphate of the substrate in a nucleophilic attack which proceeds via a trigonal bipimrimidal pentavalent transition state, which inverts the position of the alpha phosphate, and results in the elimination of ADP.
Step 2. His98 deprotonates water, which attacks the phosphate of the covalently bound AMP, eliminating His96 and proceeding via a pentavalent transition state.
Chemical components: enzyme-substrate complex formation, native state of enzyme regenerated, bimolecular nucleophilic substitution, hydrolysis, enzyme-substrate complex cleavage, proton transfer
References: (PMID:9164465); (PMID:9323207); (PMID:15182206); doi:10.1002/ejoc.200500499; (PMID:23614568); (PMID:18694747); (PMID:12574506)

Catalytic residues:
- His94 (His94 in PDB 5fit chain A, CATH 3.30.428.10), main-C: electrostatic stabiliser, increase electrophilicity, increase nucleophilicity
- His98 (His98 in PDB 5fit chain A, CATH 3.30.428.10): electrostatic stabiliser, hydrogen bond donor, proton acceptor, proton donor
- Gln83 (Gln83 in PDB 5fit chain A, CATH 3.30.428.10): electrostatic stabiliser, hydrogen bond donor
- His96 (His96 in PDB 5fit chain A, CATH 3.30.428.10): metal ligand, nucleofuge, nucleophile
